L-rhamnose degradation III in Streptomyces coelicolor A3(2)
Subsystem of Sco-GEM, a genome-scale metabolic model of Streptomyces coelicolor A3(2). It holds 1 reaction and 3 genes.
The model file names no subsystems; reactions are grouped by the subsystem or pathway that their identifiers have in BiGG, VMH, KEGG or MetaCyc, so a group may be only a fragment of its pathway.

reaction | equation | compartment | EC | gene rule | PMID
2-keto-3-deoxy-L-rhamnonate 4-dehydrogenase | 2-dehydro-3-deoxy-L-rhamnonate + NAD+ → 2,4-didehydro-3-deoxy-L-rhamnonate + H+ + NADH | cytoplasm | 1.1.1.401 | G_SCO0346 or G_SCO2850 or G_SCO6308 | -

Genes: G_SCO0346, G_SCO2850, G_SCO6308